(4Z,7Z,10Z,13Z,16Z,19Z)-docosahexaenoate + reduced [NADPH--hemoprotein reductase] + O2 = 19,20-epoxy-(4Z,7Z,10Z,13Z,16Z)-docosapentaenoate + oxidized [NADPH--hemoprotein reductase] + H2O + H(+)
Rhea reaction RHEA:51080

Participants:
- (4Z,7Z,10Z,13Z,16Z,19Z)-docosahexaenoate: CHEBI:77016; formula C22H31O2, charge -1; SMILES CC/C=C\C/C=C\C/C=C\C/C=C\C/C=C\C/C=C\CCC(=O)[O-]
- reduced [NADPH--hemoprotein reductase]: GENERIC:11964; reactive part FMNH2 (CHEBI:57618)
- O2 [dioxygen]: CHEBI:15379; formula O2, charge 0; SMILES O=O
- 19,20-epoxy-(4Z,7Z,10Z,13Z,16Z)-docosapentaenoate [(4Z,7Z,10Z,13Z,16Z)-19,20-epoxydocosapentaenoate]: CHEBI:133931; formula C22H31O3, charge -1; SMILES CCC1OC1C/C=C\C/C=C\C/C=C\C/C=C\C/C=C\CCC(=O)[O-]
- oxidized [NADPH--hemoprotein reductase]: GENERIC:11965; reactive part FMN (CHEBI:58210)
- H2O [water]: CHEBI:15377; formula H2O, charge 0; SMILES O
- H(+) [hydron]: CHEBI:15378; formula H, charge 1; SMILES [H+]
Reaction SMILES (left to right): CC/C=C\C/C=C\C/C=C\C/C=C\C/C=C\C/C=C\CCC(=O)[O-].CC1=C(C)C=C2C(=C1)NC1=C(NC(=O)NC1=O)N2C[C@H](O)[C@H](O)[C@H](O)COP(=O)([O-])[O-].O=O>>CCC1OC1C/C=C\C/C=C\C/C=C\C/C=C\C/C=C\CCC(=O)[O-].CC1=C(C)C=C2C(=C1)/N=C1/C(=O)[N-]C(=O)N=C1N2C[C@H](O)[C@H](O)[C@H](O)COP(=O)([O-])[O-].[H]O[H].[H+]
Status: approved, chemically balanced.

Enzymes curated in Swiss-Prot (2 proteins, 1 organisms):
- Homo sapiens (Human): CYP4F8, Cytochrome P450 4F8 (P98187; physiological direction left-to-right; experimental; PMID:16112640); CYP4F12, Cytochrome P450 4F12 (Q9HCS2; physiological direction left-to-right; experimental; PMID:16112640)

Literature: PMID:16112640
